MYH6
Type: protein
Organism: Homo sapiens
Identifier: P13533
Protein name: Myosin-6

Curated causal relations that act on it:
- ELK3 (ETS domain-containing protein Elk-3) represses the expression of MYH6 by transcriptional regulation (indirect).
  Evidence (PMID 12933792; Homo sapiens, HeLa cell): From HeLa cells an Ets family of protein, Ets-related protein (ERP), binds to double-stranded PNR element. The ERP.PNR complex inhibited the activity of the basal transcription complex from homologous as well as heterologous promoters in a PNR position-independent manner, suggesting that ERP acts as a silencer of alpha-MHC gene expression in non-muscle cells.
- PURA (Transcriptional activator protein Pur-alpha) represses the expression of MYH6 by transcriptional regulation (indirect).
  Evidence (PMID 12933792; Homo sapiens): In functional assays, PURalpha and PURbeta repressed alpha-myosin heavy chain (alpha-MHC) gene expression in the presence of upstream regulatory sequences of the gene.
- PURB (Transcriptional regulator protein Pur-beta) represses the expression of MYH6 by transcriptional regulation (indirect).
  Evidence (PMID 12933792; Homo sapiens): In functional assays, PURalpha and PURbeta repressed alpha-myosin heavy chain (alpha-MHC) gene expression in the presence of upstream regulatory sequences of the gene.